SLC16A10 (Homo sapiens): relations recorded in Recon X
These relations were computed from reaction records, so a cited paper may support only one of the underlying steps.

SLC16A10 catalyses a step that follows the step catalysed by ABCA1 [PMID 200, 10574970, 11827462, 14624363, 14770309, 14770310 and 2 more]; ACE2 [PMID 10969042, 11384769, 11815627, 11827462, 14624363, 15659399]; BCKDHB [PMID 11827462]; GOT1 [PMID 11827462, 14624363, 15659399]; HACD1 [PMID 8602861, 8661012, 10395894, 10721716, 11827462, 14624363 and 2 more]; HACD2 [PMID 8602861, 8661012, 10395894, 10721716, 11827462, 14624363 and 2 more]; OGDH [PMID 3298976, 4074362, 11827462, 14624363, 15659399]; OGDHL [PMID 3298976, 4074362, 11827462, 14624363, 15659399]; PAH [PMID 9450897, 10727395, 11827462]; SLC38A1 [PMID 1348489, 7534987, 8954799, 10747860, 10891391, 10930503 and 10 more]; SLC38A2 [PMID 1348489, 7534987, 8954799, 10747860, 10891391, 10930503 and 10 more]; SLC38A4 [PMID 1348489, 7534987, 8954799, 10747860, 10891391, 10930503 and 10 more]; SLC3A2 [PMID 200, 10574970, 11546643, 11827462, 12634921, 14624363 and 5 more]; SLC6A14 [PMID 1348489, 7534987, 8954799, 10747860, 10891391, 10930503 and 13 more]; SLC7A1 [PMID 1348489, 7534987, 8954799, 10747860, 10891391, 10930503 and 10 more]; SLC7A2 [PMID 1348489, 7534987, 8954799, 10747860, 10891391, 10930503 and 10 more]; SLC7A3 [PMID 1348489, 7534987, 8954799, 10747860, 10891391, 10930503 and 10 more]; SLC7A5 [PMID 11827462, 12634921, 14624363, 14770309, 14770310, 15659399 and 1 more]; SLC7A6 [PMID 11546643, 11827462, 14624363, 14770309, 14770310, 15659399 and 1 more]; SLC7A7 [PMID 11546643, 11827462, 14624363, 15659399, 18195088]; SLC7A8 [PMID 200, 10574970, 11827462, 14624363, 14770309, 14770310 and 2 more]; TMEM91 [PMID 11827462]; TYR [PMID 5294951, 11827462].
SLC16A10 catalyses a step that precedes the step catalysed by ABCA1 [PMID 200, 10574970, 11827462, 14624363, 14770309, 14770310 and 2 more]; ACE2 [PMID 10969042, 11384769, 11815627, 11827462, 14624363, 15659399]; BCKDHB [PMID 11827462]; GOT1 [PMID 11827462, 14624363, 15659399]; OGDH [PMID 3298976, 4074362, 11827462, 14624363, 15659399]; OGDHL [PMID 3298976, 4074362, 11827462, 14624363, 15659399]; PAH [PMID 9450897, 10727395, 11827462, 14624363, 15659399]; SLC38A1 [PMID 1348489, 7534987, 8954799, 10747860, 10891391, 10930503 and 10 more]; SLC38A2 [PMID 1348489, 7534987, 8954799, 10747860, 10891391, 10930503 and 10 more]; SLC38A4 [PMID 1348489, 7534987, 8954799, 10747860, 10891391, 10930503 and 10 more]; SLC3A2 [PMID 200, 10574970, 11546643, 11827462, 12634921, 14624363 and 5 more]; SLC6A14 [PMID 1348489, 7534987, 8954799, 10747860, 10891391, 10930503 and 13 more]; SLC7A1 [PMID 1348489, 7534987, 8954799, 10747860, 10891391, 10930503 and 10 more]; SLC7A2 [PMID 1348489, 7534987, 8954799, 10747860, 10891391, 10930503 and 10 more]; SLC7A3 [PMID 1348489, 7534987, 8954799, 10747860, 10891391, 10930503 and 10 more]; SLC7A5 [PMID 11827462, 12634921, 14624363, 14770309, 14770310, 15659399 and 1 more]; SLC7A6 [PMID 11546643, 11827462, 14624363, 14770309, 14770310, 15659399 and 1 more]; SLC7A7 [PMID 11546643, 11827462, 14624363, 15659399, 18195088]; SLC7A8 [PMID 200, 10574970, 11827462, 14624363, 14770309, 14770310 and 2 more]; TDO2 [PMID 8666386, 11827462]; TMEM91 [PMID 11827462]; TPH1 [PMID 10727395, 11827462, 12379098]; TPH2 [PMID 10727395, 11827462, 12379098]; TYR [PMID 5294951, 11827462].
SLC16A10 controls transport of the chemical L-dopa [PMID 11827462]; L-phenylalanine [PMID 11827462, 14624363, 15659399]; L-tryptophan [PMID 11827462]; L-tyrosine [PMID 11827462].